Equation: dehypoxanthine futalosine + S-adenosyl-L-methionine = cyclic dehypoxanthinylfutalosinate + 5'-deoxyadenosine + L-methionine + H(+)
Left side:
- dehypoxanthine futalosine [dehypoxanthine futalosinate]: CHEBI:58864; formula C14H15O7, charge -1; SMILES O=C([O-])c1cccc(C(=O)CC[C@H]2OC(O)[C@H](O)[C@@H]2O)c1
- S-adenosyl-L-methionine [S-adenosyl-L-methionine zwitterion]: CHEBI:59789; formula C15H23N6O5S, charge 1; SMILES C[S+](CC[C@H]([NH3+])C(=O)[O-])C[C@H]1O[C@@H](n2cnc3c(N)ncnc32)[C@H](O)[C@@H]1O
Right side:
- cyclic dehypoxanthinylfutalosinate [cyclic dehypoxanthinylfutalosinate(1−)]: CHEBI:64270; formula C14H13O7, charge -1; SMILES O=C([O-])c1ccc2c(c1)C(=O)CC[C@@]21OC(O)[C@H](O)[C@@H]1O
- 5'-deoxyadenosine: CHEBI:17319; formula C10H13N5O3, charge 0; SMILES C[C@H]1O[C@@H](n2cnc3c(N)ncnc32)[C@H](O)[C@@H]1O
- L-methionine [L-methionine zwitterion]: CHEBI:57844; formula C5H11NO2S, charge 0; SMILES CSCC[C@H]([NH3+])C(=O)[O-]
- H(+) [hydron]: CHEBI:15378; formula H, charge 1; SMILES [H+]
Reaction SMILES (left to right): O=C([O-])C1=CC(C(=O)CC[C@H]2OC(O)[C@H](O)[C@@H]2O)=CC=C1.C[S+](CC[C@H]([NH3+])C(=O)[O-])C[C@H]1O[C@@H](N2C=NC3=C2N=CN=C3N)[C@H](O)[C@@H]1O>>O=C([O-])C1=CC2=C(C=C1)[C@@]1(CCC2=O)OC(O)[C@H](O)[C@@H]1O.C[C@H]1O[C@@H](N2C=NC3=C(N)N=CN=C32)[C@H](O)[C@@H]1O.CSCC[C@H]([NH3+])C(=O)[O-].[H+]
Status: approved, chemically balanced.

Enzymes curated in Swiss-Prot (2 proteins, 2 organisms):
- Halalkalibacterium halodurans (strain ATCC BAA-125 / DSM 18197 / FERM 7344 / JCM 9153 / C-125) (Bacillus halodurans): mqnC (Q9K864; experimental; PMID:23763543)
- Streptomyces coelicolor (strain ATCC BAA-471 / A3(2) / M145): mqnC (Q9XAP2; by sequence model)

Literature: PMID:18801996, PMID:23763543

Enzyme classification: EC 1.21.98.1, cyclic dehypoxanthinyl futalosine synthase
Cross-references: MetaCyc RXN-10620
Rhea entry RHEA:33083.
